Ortholog: vitamin B12/bleomycin/antimicrobial peptide transport system ATP-binding/permease protein
KEGG ortholog K02471
Symbol: bacA, bclA

## Pathways
- ABC transporters (map02010)

## Functional classification
- KEGG Orthology (KO) > Brite Hierarchies > Protein families: signaling and cellular processes > Transporters
- Transporters > ABC transporters, eukaryotic type > Other subfamilies > Other ABC transporters

## Genes in model organisms
- Escherichia coli K-12 MG1655: yddA
- Mycobacterium tuberculosis H37Rv: bacA
- Synechocystis sp. PCC 6803: sll0182

## Cross-references
- COG: COG4178
- TC: 3.A.1.203.4 3.A.1.203.11 3.A.1.203.12

## References
- Domenech P et al. BacA, an ABC transporter involved in maintenance of chronic murine infections with Mycobacterium tuberculosis. J Bacteriol 191:477-85 (2009) doi:10.1128/JB.01132-08
- Gopinath K et al. A vitamin B(1)(2) transporter in Mycobacterium tuberculosis. Open Biol 3:120175 (2013) doi:10.1098/rsob.120175
- Guefrachi I et al. Bradyrhizobium BclA Is a Peptide Transporter Required for Bacterial Differentiation in Symbiosis with Aeschynomene Legumes. Mol Plant Microbe Interact 28:1155-66 (2015) doi:10.1094/MPMI-04-15-0094-R
